RHEA:85139: N(6)-acyl-L-lysyl-[protein] + H2O = a carboxylate + L-lysyl-[protein]

Left side:
- N(6)-acyl-L-lysyl-[protein]: GENERIC:13709; reactive part N(6)-acyl-L-lysine residue (CHEBI:137967)
- H2O [water]: CHEBI:15377; formula H2O, charge 0; SMILES O
Right side:
- a carboxylate [carboxylic acid anion]: CHEBI:29067; formula CO2R, charge -1; SMILES [1*]C(=O)[O-]
- L-lysyl-[protein]: GENERIC:9752; reactive part L-lysine residue (CHEBI:29969)
Reaction SMILES (left to right): *N[C@@H](CCCCNC(*)=O)C(*)=O.[H]O[H]>>[1*]C(=O)[O-].*N[C@@H](CCCC[NH3+])C(*)=O
Status: approved, chemically balanced.
General form of 10 reaction(s):
- N(6)-acetyl-L-lysyl-[protein] + H2O = L-lysyl-[protein] + acetate (RHEA:58108)
- N(6)-(2E)-butenoyl-L-lysyl-[protein] + H2O = (2E)-2-butenoate + L-lysyl-[protein] (RHEA:69172)
- N(6)-(2-hydroxyisobutanoyl)-L-lysyl-[protein] + H2O = 2-hydroxy-2-methylpropanoate + L-lysyl-[protein] (RHEA:69176)
- N(6)-[(S)-lactoyl]-L-lysyl-[protein] + H2O = (S)-lactate + L-lysyl-[protein] (RHEA:81387)
- N(6)-isonicotinyl-L-lysyl-[protein] + H2O = isonicotinate + L-lysyl-[protein] (RHEA:83543)
- N(6)-methacrylyl-L-lysyl-[protein] + H2O = 2-methylprop-2-enoate + L-lysyl-[protein] (RHEA:83551)
- N(6)-tetradecanoyl-L-lysyl-[protein] + H2O = tetradecanoate + L-lysyl-[protein] (RHEA:85135)
- N(6)-hexanoyl-L-lysyl-[protein] + H2O = hexanoate + L-lysyl-[protein] (RHEA:85163)
- N(6)-decanoyl-L-lysyl-[protein] + H2O = decanoate + L-lysyl-[protein] (RHEA:85167)
- N(6)-isobutanoyl-L-lysyl-[protein] + H2O = 2-methylpropanoate + L-lysyl-[protein] (RHEA:85283)

Literature: PMID:29731425
